Diagram showing the proposed mechanisms of TQ resists MPTP or MPP+-induced oxidative stress via Nrf2/ARE pathway
Thymoquinone Prevents Dopaminergic Neurodegeneration by Attenuating Oxidative Stress Via the Nrf2/ARE Pathway. Jianjian Dong, et al. Front Pharmacol. 2020;11:615598. PMC7840486, F8

A diagram showing the proposed mechanisms of TQ resists MPTP or MPP+-induced oxidative stress via Nrf2/ARE pathway. TQ could inhibit MPP+-induced intracellular ROS formation, and inhibit MPP+-induced apoptosis via affecting the caspase signaling. TQ maybe stimulate the activation and nuclear translocation of Nrf2 for binding to ARE, leading to induction of HO-1, NQO1 and GST expression, thereby protecting against MPP+ or MPTP-induced neurotoxicity. Arrow indicates stimulation and bar indicates inhibition.

Candidate Homo sapiens genes, from OCR of the figure and alias matching: BAX, KEAP1, BCL2, HMOX1, NQO1, GSTA2, GSTM1, GSTM3, GSTP1, GSTZ1, GSTA5, GSTK1, GSTA1, GSTA3, GSTA4, GSTM2, GSTM4, GSTM5, GSTT2, GSTO1, GSTO2, GSTT2B
